Ligand: PR1
Organism: Arabidopsis thaliana

Receptors in cell-cell communication lists:
DND1: listed by PlantPhoneDB; from STRING
FRK1: listed by PlantPhoneDB; from STRING
RSR4: listed by PlantPhoneDB; from interactome2.0